DHX58: innate immunity interactions
Curated in InnateDB. Organism: Homo sapiens.

- APP interacts with DHX58 (physical association). protein array, PMID 21832049
- Complex of 11 interactors (physical association). anti tag coimmunoprecipitation, epithelial cell, embryonic kidney cell line, PMID 21903422
- DHX58 physically interacts with DDX58 (physical interaction). coimmunoprecipitation, kidney cell line, PMID 17020950; anti tag coimmunoprecipitation, kidney cell line, PMID 17020950
- DHX58 physically interacts with IFIH1 (physical interaction). anti tag coimmunoprecipitation, kidney cell line, PMID 17020950
- IRF8 interacts with DHX58 (physical association). chromatin immunoprecipitation assay, B cell, Burkitt lymphoma cell line, PMID 22096565
- MAVS physically interacts with DHX58 (physical interaction). anti tag coimmunoprecipitation, kidney cell line, PMID 17020950; gst pull down, kidney cell line, PMID 17020950; coimmunoprecipitation, kidney cell line, PMID 17020950